Pathway figure: Large granular lymphocyte leukemia: from dysregulated pathways to therapeutic targets
Paper: Large granular lymphocyte leukemia: from dysregulated pathways to therapeutic targets. Francis LeBlanc, et al. Future Oncol. ;8(7):787-801. PMC3464048, Figure 1
Text mining of the figure suggests these Homo sapiens genes: BID, STAT3, MTOR, RAF1, FADD, FAS

Caption: The intact Fas–FasL-mediated apoptosis pathway is shown. Elevated levels of the soluble form of Fas or FasL contribute to apoptotic resistance in leukemic LGLs by acting as receptor or ligand decoys. MMP inhibitors are proposed for therapeutic intervention. Other contributing signaling pathways that are essential in LGL leukemia pathogenesis include the signals that are mediated by IL-15, PDGF and NF-κB. IL-15 promotes LGL survival either by activating the JAK–STAT3 signaling pathway to upregulate gene expression of antiapoptotic factor or by targeting Bid to the proteasome for degradation. IL-15 signaling can be inhibited by a Mikβ1 monoclonal antibody targeting the IL-15R. PDGF functions through PI3K–Akt and Ras–MEK1–ERK signaling cascades, leading to cell proliferation and growth. PDGF signaling can be inhibited by RTK inhibitors such as imatinib. PI3K–Akt signaling can be blocked by using pan-PI3K inhibitors. Ras–MEK1–ERK signaling can be targeted using farnesyltransferase inhibitors to prevent farnesylation of Ras or by using MEK1 inhibitors such as PD98059 and U0216. NF-κB complex upregulates the transcription of survival genes resulting in survival of leukemic LGLs. Bortezomib, a proteasome inhibitor, can be used to prevent NF-κB signaling. FasL: Fas ligand; IκB: Inhibitor of NF-κB; IKK: IκB kinase; IL-15R: IL-15 receptor; LGL: Large granular lymphocyte; MMP: Matrix metalloproteinase; RTK: Receptor tyrosine kinase.
